A KEGG ortholog group

Diseases:
- Meier-Gorlin syndrome (H01889)

Functional classification:
- KEGG Orthology (KO) > Brite Hierarchies > Protein families: genetic information processing > DNA replication proteins
- DNA replication proteins > Eukaryotic type > DNA Replication Initiation Factors > GINS complex

Name of this ortholog: GINS complex subunit 3
KEGG ortholog K10734
Symbol: GINS3

Genes in model organisms:
- Homo sapiens (human): GINS3
- Mus musculus (house mouse): Gins3
- Drosophila melanogaster (fruit fly): Psf3
- Caenorhabditis elegans (nematode): psf-3
- Saccharomyces cerevisiae (budding yeast): PSF3
- Arabidopsis thaliana (thale cress): TTN10, AT3G55490
- Rattus norvegicus (rat): Gins3
- Danio rerio (zebrafish): gins3
- Schizosaccharomyces pombe (fission yeast): psf3
- Oryza sativa japonica (Japanese rice): 4345149

References:
- Takayama Y et al. GINS, a novel multiprotein complex required for chromosomal DNA replication in budding yeast. Genes Dev 17:1153-65 (2003) doi:10.1101/gad.1065903
